MNXR109040: 16alpha-hydroxyandrost-4-ene-3,17-dione delta5-delat4-isomerase

Reaction: NADH (MNXM10) + H(+) (MNXM1) + 16alpha-hydroxyandrost-4-ene-3,17-dione (MNXM5426) = 3beta,16alpha-dihydroxy-androst-5-en-17-one (MNXM2595) + NAD(+) (MNXM8)
Mass and charge balanced.
Compounds:
- NADH (MNXM10; chebi:57945), C21H27N7O14P2, charge -2, SMILES NC(=O)C1=CN([C@@H]2O[C@H](COP(=O)([O-])OP(=O)([O-])OC[C@H]3O[C@@H](N4C=NC5=C4N=CN=C5N)[C@H](O)[C@@H]3O)[C@@H](O)[C@H]2O)C=CC1
- H(+) (MNXM1; mnx:PROTON), H, charge 1, SMILES [H+]
- 16alpha-hydroxyandrost-4-ene-3,17-dione (MNXM5426; chebi:27582), C19H26O3, charge 0, SMILES C[C@]12CCC(=O)C=C1CC[C@@H]1[C@@H]2CC[C@]2(C)C(=O)[C@H](O)C[C@@H]12
- 3beta,16alpha-dihydroxy-androst-5-en-17-one (MNXM2595; chebi:27771), C19H28O3, charge 0, SMILES C[C@]12CC[C@H](O)CC1=CC[C@@H]1[C@@H]2CC[C@]2(C)C(=O)[C@H](O)C[C@@H]12
- NAD(+) (MNXM8; chebi:57540), C21H26N7O14P2, charge -1, SMILES NC(=O)C1=CC=C[N+]([C@@H]2O[C@H](COP(=O)([O-])OP(=O)([O-])OC[C@H]3O[C@@H](N4C=NC5=C4N=CN=C5N)[C@H](O)[C@@H]3O)[C@@H](O)[C@H]2O)=C1
EC numbers: 1.1.1.145 (3beta-hydroxy-Delta(5)-steroid dehydrogenase); 5.3.3.1 (steroid Delta-isomerase)

The same reaction in each source database:
- KEGG R04678 (16alpha-hydroxyandrost-4-ene-3,17-dione delta5-delat4-isomerase; 16alpha-hydroxydehydroepiandrosterone:NAD+ 3-oxidoreductase): C05140 + H+ + NADH <=> 16alpha-Hydroxydehydroepiandrosterone + NAD+
- ModelSEED rxn03198 (16alpha-Hydroxyandrost-4-ene-3,17-dione delta5-delat4-isomerase; 16alpha-Hydroxydehydroepiandrosterone:NAD+ 3-oxidoreductase; R04678): NADH + H+ + 4-Androsten-16alpha-ol-3,17-dione = NAD + 16alpha-Hydroxydehydroepiandrosterone
